Enzyme: FGFR3
Species: Mus musculus
Database: iPTMnet
Note: the organism is that of the substrates

Substrates (phosphorylation sites) (1):
- Rps6ka3 (ribosomal protein S6 kinase A3): Y529 (UniProt); PMID 17785202
